Target: SH3BP5
Organism: Homo sapiens
Identifier: O60239
Protein name: SH3 domain-binding protein 5

Regulation collected from pathway and interaction resources:
1. MAPK9 (Mitogen-activated protein kinase 9) acts on SH3BP5 [HPRD, HPRD-phos, PhosphoPoint, PhosphoSite, SIGNOR, SPIKE, iPTMnet, phosphoELM; PMID 15158451, 16964243, 18669648, 19413330, 20068231, 12167088, 16189514]
2. MAPK12 (Mitogen-activated protein kinase 12) activates SH3BP5 [HPRD, HPRD-phos, PhosphoPoint, PhosphoSite, SIGNOR, Wang, iPTMnet, phosphoELM; PMID 15158451, 16964243, 18669648, 19413330, 20068231]
3. BTK (Tyrosine-protein kinase BTK) acts on SH3BP5 [HINT, HPRD, Lit-BM-17, PhosphoPoint, SPIKE; PMID 10339589, 9571151, 17145710]
4. MAPK10 (Mitogen-activated protein kinase 10) acts on SH3BP5 [ELM, HINT, HPRD, PhosphoPoint; PMID 12167088, 23142346]
5. MAPK8 (Mitogen-activated protein kinase 8) acts on SH3BP5 [HPRD, Lit-BM-17, PhosphoPoint; PMID 12167088]
6. AR (Androgen receptor) regulates transcription of SH3BP5 [HTRIdb; PMID 20610535]
7. ESR1 (Estrogen receptor) regulates transcription of SH3BP5 [HTRIdb, PAZAR, ReMap, DoRothEA confidence B; PMID 18414489]
8. FOXP3 (Forkhead box protein P3) regulates transcription of SH3BP5 [HTRIdb; PMID 20554955]
9. RUNX1 (Runt-related transcription factor 1) regulates transcription of SH3BP5 [PAZAR, ReMap, DoRothEA confidence B; PMID 20019798]
10. Phosphorylation at Ser194 by MAPK12 [KEA; PMID 15158451]; MAPK9 [KEA; PMID 15158451]
11. Phosphorylation at Ser264 by MAPK12 [HPRD, KEA; PMID 15158451, 16964243, 18669648, 19413330, 20068231]; MAPK9 [HPRD, KEA; PMID 15158451, 16964243, 18669648, 19413330, 20068231]
12. Phosphorylation at Ser351 by MAPK12 [HPRD, KEA, SIGNOR; PMID 15158451]; MAPK9 [HPRD, KEA, SIGNOR; PMID 15158451]
13. Phosphorylation at Ser421 by MAPK12 [HPRD, KEA, PhosphoSite, SIGNOR, phosphoELM; PMID 15158451, 16964243, 18669648, 19413330, 20068231]; MAPK9 [HPRD, KEA, PhosphoSite, phosphoELM; PMID 15158451, 16964243, 18669648, 19413330, 20068231]

Intercellular roles and location: intracellular